Organism: Cronobacter sakazakii (strain ATCC BAA-894) (Enterobacter sakazakii)

Sub-pathway: L-serine from 3-phospho-D-glycerate
Step 2 of 3: Phosphoserine aminotransferase, gene serC (ESA_02437), UniProt A7MES8, EC 2.6.1.52
  O-phospho-L-serine + 2-oxoglutarate = 3-phosphooxypyruvate + L-glutamate [RHEA:14329]
  4-(phosphooxy)-L-threonine + 2-oxoglutarate = (R)-3-hydroxy-2-oxo-4-phosphooxybutanoate + L-glutamate [RHEA:16573]
  Cofactors: pyridoxal 5'-phosphate
  Location: Cytoplasm
  Function: Catalyzes the reversible conversion of 3-phosphohydroxypyruvate to phosphoserine and of 3-hydroxy-2-oxo-4-phosphonooxybutanoate to phosphohydroxythreonine.
  Evidence for the pathway: by sequence model

Pathway: L-serine biosynthesis (amino-acid biosynthesis) in Cronobacter sakazakii (strain ATCC BAA-894) (Enterobacter sakazakii).
